CBX1
Organism: Homo sapiens

Complexes listed under this subunit:
CBX1 x4, SGO1 x2 [PDB; PDB:3q6s]